# beta-mannan degradation locus of Bacteroides fragilis (PUL0408)

Experimentally studied polysaccharide utilization locus (dbCAN-PUL).
Substrate: beta-mannan
Direction: degradation
Organism: Bacteroides fragilis
Genome: CR626927.1, 944105-949034
Loci: BF9343_0736-BF9343_0739
Evidence: enzyme activity assay, thin layer chromatography
PMID: 24217874
CAZyme families: GH130_1,GH26
Paper: The mannobiose-forming exo-mannanase involved in a new mannan catabolic pathway in Bacteroides fragilis. 24217874, Arch Microbiol. 2014 Jan;196(1):17-23. doi: 10.1007/s00203-013-0938-y. Epub 2013 Nov 12.

We have proposed a new mannan catabolic pathway in Bacteroides fragilis NCTC 9343 that involves a putative mannanase ManA in glycoside hydrolase family 26 (BF0771), a mannobiose and/or sugar transporter (BF0773), mannobiose 2-epimerase (BF0774), and mannosylglucose phosphorylase (BF0772). If this hypothesis is correct, ManA has to generate mannobiose from mannans as the major end product. In this study, the BF0771 gene from the B. fragilis genome was cloned and expressed in Escherichia coli cells. The expressed protein was found to produce mannobiose exclusively from mannans and initially from manno-oligosaccharides. Production of 4-O-beta-D-glucopyranosyl-D-mannose or 4-O-beta-D-mannopyranosyl-D-glucose from mannans was not detectable. The results indicate that this enzyme is a novel mannobiose-forming exo-mannanase, consistent with the new microbial mannan catabolic pathway we proposed.

Genes in order:

BF9343_0736 (manA), 1-1125 (+): CAZyme, GH26
BF9343_0737, 1162-2334 (+): CAZyme, GH130_1
BF9343_0738, 2351-3739 (+): transporter, TC 2.A.2.3.6
BF9343_0739, 3752-4930 (+): conserved hypothetical protein